EC 1.1.1.219: dihydroflavonol 4-reductase (BRENDA) (part 1 of 5)
Reaction: a (2R,3S,4S)-leucoanthocyanidin + NADP+ = a (2R,3R)-dihydroflavonol + NADPH + H+
Class: Oxidoreductases > Acting on the CH-OH group of donors > With NAD+ or NADP+ as acceptor
Synonyms: Bo1g053420, Bo9g058630, BrDFR1, BrDFR10, BrDFR11, BrDFR12, BrDFR2, BrDFR3, BrDFR4, BrDFR5, BrDFR6, BrDFR7, BrDFR8, BrDFR9, CsDFR, Cyp82C1, cytochrome P450 CYP82C1, DcDFR, DFL1, DFR, DFR1, DFR1a, DFR2, DFR3, DFR4a, DFR4b, DFR5, DgDFR, DHM reductase, DHQ reductase, dihydroflavanol 4-reductase, dihydroflavanol-4-reductase-like protein, dihydroflavonol 4-reductase, dihydroflavonol reductase, dihydroflavonol-4-reductase, dihydrokaempferol 4-reductase, dihydromyricetin reductase, dihydroquercetin reductase, DnDFR, flavan-3-ol NADPH-dihydromycertin reductase, flavonoid 3'-hydroxylase, GbDFR1, GbDFR2, GbDFR3, IbDFR, McDFR, NADPH-dihydromyricetin reductase, NtDFR1, PAS_chr3_0449, PgDFR, PhDFR, reductase, dihydromyricetin, reductase, dihydroquercetin, RrDFR1, TaDFR, TaDFR-A, TaDFR-I, TRANSPARENT TESTA 3 protein
KEGG pathways: Biosynthesis of secondary metabolites; Butanoate metabolism; Flavonoid biosynthesis; Microbial metabolism in diverse environments
MetaCyc pathways: detoxification of reactive carbonyls in chloroplasts; leucodelphinidin biosynthesis; leucopelargonidin and leucocyanidin biosynthesis; luteolinidin 5-O-glucoside biosynthesis; pyruvate fermentation to butanol I; traumatin and (Z)-3-hexen-1-yl acetate biosynthesis

Protein:
- Ginkgo biloba, no activity in Escherichia coli, no activity in Nicotiana tabacum, no activity in Saccharomyces cerevisiae, Lotus japonicus, Allium cepa, Brassica rapa, Vitis vinifera, Fragaria x ananassa, Torenia fournieri, Solanum tuberosum, Brassica rapa DWRCBr76, Perilla frutescens var. crispa [Stafford 1985, Martens 2002, Shimada 2005, Kim 2005, Zhou 2007, Petit 2007, Trabelsi 2008, Cao 2010, Yong 2009, Jung 2009, Wendell 2016, Fukushima 2015]
- Citrus sinensis (L.) Osbeck, cultivars Tarocco, Navel and Ovale; Citrus sinensis [Lo Piero 2006]
- L. 'Nipponbare'; Oryza sativa [Takahashi 2006]
- Oryza sativa L. cv. Nipponbare; Oryza sativa [Hayashi 2005]
- cv. Ayamurasaki; Ipomoea batatas [Wang 2013]
- cv. Hangju; Chrysanthemum x morifolium [Chen 2016]
- cv.'kumotoshi', japanese cedar; Cryptomeria japonica [Ishikura 1988]
- douglas fir; Pseudotsuga menziesii [Stafford 1985, Stafford 1982, Stafford 1984]
- gillyflower; Matthiola incana [Heller 1985]
- line 10; Matthiola incana [Martens 2002]
- line N89-53 and line YN01-429 (a yellow-seeded canola-quality germplasm); Brassica napus [Akhov 2009]
- sainfoin, cv. Melrose; Onobrychis viciifolia [Singh 1997]
- A (P51104) (Tanga); Dianthus caryophyllus [Martens 2002]
- A0A024CBV5 (Mengdie); Viola x wittrockiana [Li 2014]
- A0A097NUZ0; Rosa rugosa [Luo 2015]
- A0A0A0PTI9, A0A0A0PTJ4, A0A0A0PV90, A0A0A0PVL2, DFR (A0A0A0PVL5), DFR (A0A0A0PXZ7) (A0A0A0PTI9: cv. Alexandria and cv. Red Wonder; A0A0A0PTJ4: cv. Alexandria; A0A0A0PV90: cv. Red Wonder; A0A0A0PVL2: cvs. Alexandria and Red Wonder; DFR (A0A0A0PVL5): cv. Alexandria; DFR (A0A0A0PXZ7): cv. Red Wonder); Fragaria vesca [Miosic 2014]
- A0A0A0PTJ7, A0A0A0PVL7, O22617, DFR (Q5UL14) (A0A0A0PTJ7: Fragaria chiloensis x Fragaria virginiana, cv. Elsanta; A0A0A0PVL7: Fragaria chiloensis x Fragaria virginiana, cv. Elsanta; O22617: Fragaria chiloensis x Fragaria virginiana, cv. Elsanta; DFR (Q5UL14): Fragaria chiloensis x Fragaria virginiana, cv. Elsanta); Fragaria x ananassa [Miosic 2014]
- A0A0C6E754 (several cultivars); Delphinium nudicaule [Miyagawa 2015]
- A0A0C6ENR6 (several cultivars); Delphinium cardinale [Miyagawa 2015]
- A0A0C6EUC4 (var. chinense, several cultivars); Delphinium grandiflorum [Miyagawa 2015]
- A0A0D3E639; Brassica oleracea var. oleracea [Feng 2021]
- A0A2Z5XER5, A0A2Z5XEV7 (A0A2Z5XER5: isoform DFR1a; A0A2Z5XEV7: isoform DFR2); Fagopyrum esculentum subsp. esculentum [Katsu 2017]
- A0A3G2K823; Lotus japonicus [Duan 2019]
- A0A3Q8MDY2; Punica granatum [Kaur 2020]
- A0A5C1IY10; Muscari aucheri [Liu 2019]
- A0A5J6CZH4; Carthamus tinctorius [Ahmad 2020]
- A0A6N0C6H2; Camellia nitidissima [Jiang 2020]
- A0A7S8F0N2, A0A7S8F0T4; Chrysanthemum x morifolium [Lim 2020]
- DFR (A5Z0G1) (DFR (A5Z0G1): gene SmDFR; DFR (A5Z0G1): putative); Saussurea medusa [Li 2012]
- DFR (C3UZH2) (crabapple, cvs. Royalty and Flame); Malus hybrid cultivar [Tian 2015a]
- DFR (C3UZH2) (cultivars Royalty (ever-red leaf cultivar) and Flame (ever-green leaf cultivar)); Malus hybrid cultivar [Tian 2015b]
- DFR (G4Y3X0) (var. miniata, an orange flowered variety, and var. citrina, a yellow flowered variety); Clivia miniata [Viljoen 2013]
- DFR (P51105) (v. Terra Regina); Gerbera hybrid cultivar [Martens 2002]
- DFR (P51110); Vitis vinifera [Xie 2018]
- DFR (Q5DNA6) (chinese cabbage); Brassica rapa subsp. pekinensis [Lee 2008]
- dfr (Q6DT40); Camellia sinensis (L.) O. Kuntze [Singh 2009]
- dfr (Q6DT40) (cv. UPASI-10); Camellia sinensis [Kumar 2013]
- dfr (Q6DT40), dfr (Q9S787); Camellia sinensis [Singh 2009]
- dfr (Q6UAQ7) (hybrid, cv. Star Gazer); Lilium sp. [Leonard 2008]
- dfr (Q8LL92); Solanum tuberosum [Zhang 2009]
- dfr (Q9M5B1); Petunia x hybrida [Luo 2015]
- dfr (Q9S787); Camellia sinensis var. sinensis [Eungwanichayapant 2009]
- dfr (Q9S787) (isoform DFRa); Camellia sinensis [Mei 2019]
- DFR-3 (I6XNY7) (DFR-3 (I6XNY7): gene DFR-3); Ginkgo biloba [Hua 2013]
- DFR-B (O24607); Ipomoea nil [Leonard 2008]
- Dfr1 (A3RK76); Nicotiana tabacum [Luo 2015]
- DFR1 (Q84L22); Anthurium andraeanum [Leonard 2008, Chemler 2009]
- DFRA (P51102); Arabidopsis thaliana [Leonard 2008]
- F (P51103) (line 101); Callistephus chinensis [Martens 2002]
- H9TZS8; Vitis bellula [Zhu 2018]
- M4D235, M4DRB9, M4DU26, M4DU27, M4DU28, M4E380, M4E7I9, M4E7J1, M4E7J2, M4ECU0, M4ES88, M4FB76 (M4D235: cvs. Palgangbaechu, 8053, and Seoulbaechu; M4DRB9: cvs. Palgangbaechu, 8053, and Seoulbaechu; M4DU26: cvs. Palgangbaechu, 8053, and Seoulbaechu; M4DU27: cvs. Palgangbaechu, 8053, and Seoulbaechu; M4DU28: cvs. Palgangbaechu, 8053, and Seoulbaechu; M4E380: cvs. Palgangbaechu, 8053, and Seoulbaechu; M4E7I9: cvs. Palgangbaechu, 8053, and Seoulbaechu; M4E7J1: cvs. Palgangbaechu, 8053, and Seoulbaechu; M4E7J2: cvs. Palgangbaechu, 8053, and Seoulbaechu; M4ECU0: cvs. Palgangbaechu, 8053, and Seoulbaechu; M4ES88: cvs. Palgangbaechu, 8053, and Seoulbaechu; M4FB76: cvs. Palgangbaechu, 8053, and Seoulbaechu); Brassica rapa subsp. pekinensis [Ahmed 2014]
- MTR_1g022440 (Q6TQT0), MTR_1g022445 (Q6TQT1) (MTR_1g022440 (Q6TQT0): isozyme MtDFR2; cv. Jemalong, 2 isozymes MtDFR1 and MtDFR2; MTR_1g022445 (Q6TQT1): isozyme MtDFR1; cv. Jemalong, 2 isozymes MtDFR1 and MtDFR2); Medicago truncatula [Xie 2004]
- O22617; Fragaria x ananassa [Leonard 2008]
- P51107 (line 19); Solanum lycopersicum [Martens 2002]
- PAS_chr3_0449 (C4R4L0); Komagataella phaffii, Komagataella phaffii GS115 [Bulut 2016]
- POPTR_002G033600 (B9GRL5) (isoform DFR2; POPTR_002G033600 (B9GRL5): isoform DFR1); Populus trichocarpa [Huang 2012]
- Q41158 (Kardinal); Rosa hybrid cultivar, Rosa hybrid cultivar Kardinal [Martens 2002]
- Q41158 (cv. minirose); Rosa hybrid cultivar [Leonard 2008]
- RpDFR (A9ZMJ4); Rhododendron x pulchrum [Nakatsuka 2008]
- TaDFR-A (Q75QJ0) (cvs. Iksan370 and Keumkang); Triticum aestivum [Shin 2016]

Natural substrates and products:
- biosynthesis of proanthocyanidin polymers (condensed tannins); Onobrychis viciifolia [Singh 1997]
- enzyme is involved in production of leucoanthocyanidins, i.e flavan-3,4-diols, and in reduction of flavanones to flavan-4-ols which are important intermediates in the 3-deoxyflavonoid pathway; Matthiola incana, Gerbera hybrid cultivar, Dianthus caryophyllus, Rosa hybrid cultivar, Solanum lycopersicum, Callistephus chinensis, Rosa hybrid cultivar Kardinal [Martens 2002]
- key enzyme in flux control in biosynthetic branched pathways leading to anthocyanins and condensed tannins; Medicago truncatula [Xie 2004]
- reaction in anthocyanidin biosynthesis in plants; Matthiola incana [Heller 1985]
- the key enzyme in flavonoid biosynthesis catalyzes a late step in the biosynthesis of anthocyanins and condensed tannins, two flavonoid classes of importance to plant survival and human nutrition, overview; Vitis vinifera [Petit 2007]
- additional information; comment, then products: the enzyme catalyzes the reduction of dihydroflavonols to leucoanthocyanins. But SmDFR also possesses flavanone 4-reductase (FNR) activity and can catalyze the conversion of eridictyol to luteoforol, EC 1.1.1.234 (not stated); Saussurea medusa [Li 2012]
- dihydrokaempferol + NADPH + H+ -> leucopelargonidin + NADP+; Camellia sinensis, Brassica rapa subsp. pekinensis, Triticum aestivum, Delphinium grandiflorum, Delphinium nudicaule, Delphinium cardinale, Ginkgo biloba, Fragaria x ananassa, Fragaria vesca [Kumar 2013, Ahmed 2014, Shin 2016, Miyagawa 2015, Hua 2013, Miosic 2014]
- dihydrokaempferol + NADPH <=> cis-3,4-leucopelargonidin + NADP+; Vitis vinifera [Petit 2007]
- dihydromyricetin + NADPH + H+ -> leucodelphinidin + NADP+; Camellia sinensis, Brassica rapa subsp. pekinensis, Triticum aestivum, Delphinium grandiflorum, Delphinium nudicaule, Delphinium cardinale, Fragaria x ananassa, Fragaria vesca [Kumar 2013, Ahmed 2014, Shin 2016, Miyagawa 2015, Miosic 2014]
- dihydromyricetin + NADPH <=> leucodelphinidin + NADP+; Vitis vinifera [Petit 2007]
- dihydroquercetin + NADPH + H+ -> cis-3,4-leucocyanidin + NADP+; Brassica rapa subsp. pekinensis, Triticum aestivum, Delphinium grandiflorum, Delphinium nudicaule, Delphinium cardinale, Ginkgo biloba, Fragaria x ananassa, Fragaria vesca [Ahmed 2014, Shin 2016, Miyagawa 2015, Hua 2013, Miosic 2014]
- dihydroquercetin + NADPH <=> leucocyanidin + NADP+; Vitis vinifera [Petit 2007]

Substrates and products:
- DFR exhibits selectivity for the B-ring hydroxylation pattern of flavonoid substrates; Fragaria x ananassa, Fragaria vesca [Miosic 2014]
- DFR prefers dihydroquercetin over dihydromyricetin and only converts dihydrokaempferol to a minor extent; Vitis vinifera [Xie 2018]
- can not reduce hesperetin or 5,7-dimethoxyflavanone; Anthurium andraeanum [Leonard 2008]
- does not catalyze dihydrokaempferol and naringenin; Lilium sp. [Leonard 2008]
- does not catalyze naringenin; Arabidopsis thaliana [Leonard 2008]
- isoform DFR1a catalyses dihydromyricetin and dihydrokaempferol with almost the same efficiency, but catalyses dihydroquercetin with a lower efficiency; Fagopyrum esculentum subsp. esculentum [Katsu 2017]
- isoform FeDFR2 catalyses dihydroquercetin about 2 times as efficiently as dihydromyricetin and had least activity for dihydrokaempferol; Fagopyrum esculentum subsp. esculentum [Katsu 2017]
- linear and branched aliphatic aldehydes are good substrates; Komagataella phaffii, Komagataella phaffii GS115 [Bulut 2016]
- no activity with (+)-dihydrokaempferol; Rosa hybrid cultivar, Solanum lycopersicum, Rosa hybrid cultivar Kardinal [Martens 2002]
- no substrates: (+)-dihydromorin, i.e. 3,5,7,2',4'-pentahydroxyflavanone, and pinobanksin, i.e. 3,5,7-trihydroxyflavanone; Cryptomeria japonica [Ishikura 1988]
- stereospecific enzyme, no activity with substances lacking the the hydroxyl group at the 3-position or with a double bond present between C2 and C3, e.g. quercetin, apigenin, eriodictyol, and kaempferol; Medicago truncatula [Xie 2004]
- stereospecific reaction; Callistephus chinensis [Martens 2002]
- the specific residue at position 133, Asn or Asp, is involved in controling of the substrate recognition and recognition of the B-ring hydroxylation pattern of dihydroflavonols, structure-function relationship, overview; Vitis vinifera [Petit 2007]
- (+)-2,3-dihydrokaempferol + NADPH -> cis-3,4-leucopelargonidin + NADP+; Medicago truncatula, Lotus japonicus [Xie 2004, Shimada 2005]
- (+)-2,3-dihydrokaempferol + NADPH -> cis-3,4-leucopelargonidin + NADP+ (low activity); Medicago truncatula [Xie 2004]
- (+)-dihydrokaempferol + NADPH + H+ -> cis-3,4-leucopelargonidin + NADP+; Saussurea medusa, Fagopyrum esculentum subsp. esculentum, Muscari aucheri, Vitis vinifera, Vitis bellula, Camellia sinensis [Li 2012, Katsu 2017, Liu 2019, Xie 2018, Zhu 2018, Mei 2019]
- (+)-dihydrokaempferol + NADPH -> cis-3,4-leucopelargonidin + NADP+; Matthiola incana [Heller 1985]
- (+)-dihydrokaempferol + NADPH -> cis-3,4-leucopelargonidin + NADP+ (30% as active as dihydroquercetin); Cryptomeria japonica [Ishikura 1988]
- (+)-dihydromyricetin + NADPH + H+ -> cis-3,4-leucodelphinidin + NADP+; Fagopyrum esculentum subsp. esculentum, Vitis vinifera, Camellia sinensis [Katsu 2017, Xie 2018, Mei 2019]
- (+)-dihydromyricetin + NADPH + H+ -> cis-3,4-leucodelphinidin + NADP+ (preferred substrate); Muscari aucheri [Liu 2019]
- (+)-dihydromyricetin + NADPH -> cis-3,4-leucodelphinidin + NADP+ (i.e. 5'-hydroxy-dihydroquercetin; product: configuration 2R,3S-trans-3S,4S-cis-leucodelphinidin); Onobrychis viciifolia [Singh 1997]
- (+)-dihydromyricetin + NADPH -> cis-3,4-leucodelphinidin + NADP+ (i.e. 5'-hydroxy-dihydroquercetin; product: i.e. 5,7,4'-trihydroxyflavan-3,4-cis-diol); Pseudotsuga menziesii, Ginkgo biloba, Matthiola incana, Onobrychis viciifolia [Stafford 1985, Heller 1985, Singh 1997]
- (+)-dihydroquercetin + NADPH + H+ -> cis-3,4-leucocyanidin + NADP+; Camellia sinensis, Camellia sinensis (L.) O. Kuntze, Saussurea medusa, Fagopyrum esculentum subsp. esculentum, Muscari aucheri, Vitis vinifera, Vitis bellula [Singh 2009, Li 2012, Katsu 2017, Liu 2019, Xie 2018, Zhu 2018, Mei 2019]
- (+)-dihydroquercetin + NADPH -> cis-3,4-leucocyanidin + NADP+; Pseudotsuga menziesii, Ginkgo biloba, Matthiola incana [Stafford 1985, Heller 1985, Stafford 1982]
- (+)-dihydroquercetin + NADPH -> cis-3,4-leucocyanidin + NADP+ (best substrate); Cryptomeria japonica [Ishikura 1988]
- (+)-dihydroquercetin + NADPH -> cis-3,4-leucocyanidin + NADP+ (product: i.e. 5,7,3',4'-tetrahydroxyflavan-3,4-cis-diol, 2,3-trans-configuration retained); Pseudotsuga menziesii, Onobrychis viciifolia [Stafford 1984, Singh 1997]
- (+/-)-fustin + NADPH -> ? (preference for (-)-isomer); Medicago truncatula [Xie 2004]
- (+/-)-taxifolin + NADPH -> ? + NADP+; Lotus japonicus [Shimada 2005]
- (-)-fustin + NADPH -> ? (stereospecific for (-)-isomer); Medicago truncatula [Xie 2004]
- (2E)-hex-2-enal + NADPH + H+ -> (2E)-hex-2-en-1-ol + NADP+ (97% of the activity with benzaldehyde); Komagataella phaffii, Komagataella phaffii GS115 [Bulut 2016]
- (2R,3R)-(+)-dihydrokaempferol + NADPH + H+ -> (2R,3S,4S)-cis-3,4-leucopelargonidin + NADP+; Carthamus tinctorius [Ahmad 2020]
- (2R,3R)-(+)-dihydrokaempferol + NADPH -> (2R,3S,4S)-cis-3,4-leucopelargonidin + NADP+; Matthiola incana, Gerbera hybrid cultivar, Dianthus caryophyllus, Callistephus chinensis [Martens 2002]
- (2R,3R)-dihydromyricetin + NADPH -> (2R,3S,4R)-3,4-leucodelphinidin + NADP+; Matthiola incana, Gerbera hybrid cultivar, Dianthus caryophyllus, Rosa hybrid cultivar, Solanum lycopersicum, Callistephus chinensis, Rosa hybrid cultivar Kardinal [Martens 2002]
- (2R,3R)-dihydroquercetin + NADPH -> (2R,3S,4R)-leucocyanidin + NADP+; Matthiola incana, Gerbera hybrid cultivar, Dianthus caryophyllus, Rosa hybrid cultivar, Solanum lycopersicum, Callistephus chinensis, Rosa hybrid cultivar Kardinal [Martens 2002]
- (2S)-hexan-2-ol + NADP+ <=> hexan-2-one + NADPH + H+; Komagataella phaffii, Komagataella phaffii GS115 [Bulut 2016]
- (4S)-5,5,5-trifluoro-4-hydroxy-4-phenylpentan-2-one + NADPH + H+ -> (2S)-1,1,1-trifluoro-2-phenylpentane-2,4-diol + NADP+ (enzyme specifically reduces the S-enantiomer); Komagataella phaffii [Bulut 2016]
- 2,3-dihydromyricetin + NADPH + H+ -> cis-3,4-leucodelphinidin + NADP+; Carthamus tinctorius [Ahmad 2020]
- 2,3-dihydromyricetin + NADPH -> cis-3,4-leucodelphinidin + NADP+ (low activity); Medicago truncatula [Xie 2004]
- 2,3-dihydroquercetin + NADPH -> cis-3,4-leucocyanidin + NADP+ (i.e. (+)-taxifolin, stereospecific for (+)-isomer); Medicago truncatula [Xie 2004]
- 2,3-dihydrorobinetin + NADPH -> ?; Medicago truncatula [Xie 2004]
- 2-methylpentanal + NADPH + H+ -> 2-methyl-pentan-1-ol + NADP+ (249% of the activity with benzaldehyde); Komagataella phaffii [Bulut 2016]
- 7-hydroxyflavanone + NADPH + H+ -> 2,4-cis-7-hydroxyflavan-4-ol + 2,4-trans-7-hydroxyflavan-4-ol + NADP+; Anthurium andraeanum [Leonard 2008]
- benzaldehyde + NADPH + H+ -> benzyl alcohol + NADP+; Komagataella phaffii, Komagataella phaffii GS115 [Bulut 2016]
- butanal + NADPH + H+ -> butan-1-ol + NADP+ (176% of the activity with benzaldehyde); Komagataella phaffii, Komagataella phaffii GS115 [Bulut 2016]
- dihydroflavonol + NADPH -> flavan-3,4-diol + NADP+; Lotus japonicus [Shimada 2005]
- dihydrokaempferol + NADPH + H+ -> leucopelargonidin + NADP+; Rosa hybrid cultivar, Arabidopsis thaliana, Fragaria x ananassa, Ipomoea nil, Brassica rapa subsp. pekinensis, Ginkgo biloba, Chrysanthemum x morifolium [Leonard 2008, Lee 2008, Hua 2013, Lim 2020]
- dihydrokaempferol + NADPH + H+ -> leucopelargonidin + NADP+ (best substrate); Delphinium grandiflorum, Delphinium nudicaule [Miyagawa 2015]
- dihydrokaempferol + NADPH + H+ -> leucopelargonidin + NADP+ (product: highest pelargonidin concentration derived from the E-color culture harboring the Anthurium andraeanum DFR); Anthurium andraeanum [Leonard 2008]
- dihydromyricetin + NADPH + H+ -> leucodelphinidin + NADP+; Rosa hybrid cultivar, Arabidopsis thaliana, Anthurium andraeanum, Lilium sp., Fragaria x ananassa, Ipomoea nil, Chrysanthemum x morifolium [Leonard 2008, Lim 2020]
- dihydromyricetin + NADPH + H+ -> leucodelphinidin + NADP+ (14% of the activity with dihydrokaempferol); Delphinium grandiflorum [Miyagawa 2015]
- dihydromyricetin + NADPH + H+ -> leucodelphinidin + NADP+ (23% of the activity with dihydrokaempferol); Delphinium nudicaule [Miyagawa 2015]
- dihydromyricetin + NADPH -> cis-3,4-leucodelphinidin + NADP+; Lotus japonicus [Shimada 2005]
- dihydroquercetin + NADPH + H+ -> cis-3,4-leucocyanidin + NADP+; Ginkgo biloba, Chrysanthemum x morifolium [Hua 2013, Lim 2020]
- dihydroquercetin + NADPH + H+ -> cis-3,4-leucocyanidin + NADP+ (11% of the activity with dihydrokaempferol); Delphinium nudicaule [Miyagawa 2015]
- dihydroquercetin + NADPH + H+ -> cis-3,4-leucocyanidin + NADP+ (14% of the activity with dihydrokaempferol); Delphinium grandiflorum [Miyagawa 2015]
- dihydroquercetin + NADPH + H+ -> leucocyanidin + NADP+; Vitis vinifera, Rosa hybrid cultivar, Arabidopsis thaliana, Anthurium andraeanum, Lilium sp., Fragaria x ananassa, Ipomoea nil, Brassica rapa subsp. pekinensis, Camellia sinensis, Saussurea medusa [Trabelsi 2008, Leonard 2008, Lee 2008, Singh 2009, Li 2012]
- dihydroquercetin + NADPH + H+ <=> leucocyanidin + NADP+ (maximum detected levels of extracellular leucocyanidin produced from Escherichia coli strains BL21StarTM (DE3), BLDELTApgi, BLDELTApgiDELTAppc, BLDELTApgiDELTApldADELTAppc and BLDELTApgiDELTApldBDELTAppc expressing DFR); Anthurium andraeanum [Chemler 2009]
- dihydroquercetin + NADPH -> ? (assay at 25°C, pH 7.5); Fragaria x ananassa [Cao 2010]
- dihydroquercetin + NADPH -> cis-3,4-leucocyanidin + NADP+; Lotus japonicus, Citrus sinensis, Oryza sativa [Shimada 2005, Lo Piero 2006, Hayashi 2005]
- eriodictyol + NADPH + H+ -> luteoforol + NADP+; Rosa hybrid cultivar, Anthurium andraeanum, Lilium sp., Fragaria x ananassa, Ipomoea nil [Leonard 2008]
- heptan-2-one + NADPH + H+ <=> (2S)-heptan-2-ol + NADP+ (product: 99% conversion, 99% enantiomeric excess); Komagataella phaffii [Bulut 2016]
- hexan-2-one + NADPH + H+ <=> (2S)-hexan-2-ol + NADP+ (product: 99% conversion, 99% enantiomeric excess); Komagataella phaffii [Bulut 2016]
- hexanal + NADPH + H+ -> hexan-1-ol + NADP+ (74% of the activity with benzaldehyde); Komagataella phaffii [Bulut 2016]
- naringenin + NADPH + H+ -> apiferol + NADP+; Rosa hybrid cultivar, Anthurium andraeanum, Fragaria x ananassa, Ipomoea nil [Leonard 2008]
- no activity in reduction of dihydromyricetin; products: (not stated); Saussurea medusa [Li 2012]
- no substrate: dihydromyricetin. enzyme additionally shows flavanone-4-reductase activity, EC 1.1.1.234; products: (not stated); Saussurea medusa [Li 2012]
- the enzyme catalyzes the reduction of dihydroflavonols to leucoanthocyanins. But SmDFR also possesses flavanone 4-reductase (FNR) activity and can catalyze the conversion of eridictyol to luteoforol, EC 1.1.1.234; products: (not stated); Saussurea medusa [Li 2012]

References:
[Stafford 1985] Stafford, H.A.; Lester, H.H. Flavan-3-ol biosynthesis. The conversion of (+)-dihydromyricetin to its flavan-3,4-diol (leucodelphinidin) and to (+)-gallocatechin by reductases extracted from tissue cultures of Ginkgo biloba and Pseudotsuga menziesii (1985), Plant Physiol., 78, 791-794.
[Heller 1985] Heller, W.; Forkmann, G.; Britsch, L.; Grisebach, H. Enzymatic reduction of (+)-dihydroflavonols to flavan-3,4-cis-diols with flower extracts from Matthiola incana and its role in anthocyanin biosynthesis (1985), Planta, 165, 284-287.
[Stafford 1982] Stafford, H.A.; Lester, H.H. Enzymic and nonenzymic reduction of (+)-dihydroquercetin to its 3,4,-diol (1982), Plant Physiol., 70, 695-698.
[Ishikura 1988] Ishikura, N.; Murakami, H.; Fujii, Y. Conversion of (+)-dihydroquercetin to 3,4-cis-leucocyanidin by a reductase extracted from cell suspension cultures of Cryptomeria japonica (1988), Plant Cell Physiol., 29, 795-799.
[Stafford 1984] Stafford, H.A.; Lester, H.H. Flavan-3-ol biosynthesis. The conversion of (+)-dihydroquercetin and flavan-3,4-cis-diol (leucocyanidin) to (+)-catechin by reductases extracted from cell suspension cultures of douglas fir (1984), Plant Physiol., 76, 184-186.
[Singh 1997] Singh, S.; McCallum, J.; Gruber, M.Y.; Towers, G.H.N.; Muir, A.D.; Bohm, B.A.; Koupai-Abyazani, M.R.; Glass, A.D.M. Biosynthesis of flavan-3-ols by leaf extracts of Onobrychis viciifolia (1997), Phytochemistry, 44, 425-432.
[Martens 2002] Martens, S.; Teeri, T.; Forkmann, G. Heterologous expression of dihydroflavonol 4-reductases from various plants (2002), FEBS Lett., 531, 453-458.
[Xie 2004] Xie, D.Y.; Jackson, L.A.; Cooper, J.D.; Ferreira, D.; Paiva, N.L. Molecular and biochemical analysis of two cDNA clones encoding dihydroflavonol-4-reductase from Medicago truncatula (2004), Plant Physiol., 134, 979-994.
[Takahashi 2006] Takahashi, H.; Hayashi, M.; Goto, F.; Sato, S.; Soga, T.; Nishioka, T.; Tomita, M.; Kawai-Yamada, M.; Uchimiya, H. Evaluation of metabolic alteration in transgenic rice overexpressing dihydroflavonol-4-reductase (2006), Ann. Bot., 98, 819-825.
[Shimada 2005] Shimada, N.; Sasaki, R.; Sato, S.; Kaneko, T.; Tabata, S.; Aoki, T.; Ayabe, S. A comprehensive analysis of six dihydroflavonol 4-reductases encoded by a gene cluster of the Lotus japonicus genome (2005), J. Exp. Bot., 56, 2573-2585.
[Lo Piero 2006] Lo Piero, A.R.; Puglisi, I.; Petrone, G. Gene characterization, analysis of expression and in vitro synthesis of dihydroflavonol 4-reductase from [Citrus sinensis (L.) Osbeck] (2006), Phytochemistry, 67, 684-695.
[Hayashi 2005] Hayashi, M.; Takahashi, H.; Tamura, K.; Huang, J.; Yu, L.H.; Kawai-Yamada, M.; Tezuka, T.; Uchimiya, H. Enhanced dihydroflavonol-4-reductase activity and NAD homeostasis leading to cell death tolerance in transgenic rice (2005), Proc. Natl. Acad. Sci. USA, 102, 7020-7025.
[Kim 2005] Kim, S.; Yoo, K.S.; Pike, L.M. Development of a PCR-based marker utilizing a deletion mutation in the dihydroflavonol 4-reductase (DFR) gene responsible for the lack of anthocyanin production in yellow onions (Allium cepa) (2005), Theor. Appl. Genet., 110, 588-595.
[Zhou 2007] Zhou, B.; Li, Y.; Xu, Z.; Yan, H.; Homma, S.; Kawabata, S. Ultraviolet A-specific induction of anthocyanin biosynthesis in the swollen hypocotyls of turnip (Brassica rapa) (2007), J. Exp. Bot., 58, 1771-1781.
[Petit 2007] Petit, P.; Granier, T.; dEstaintot, B.L.; Manigand, C.; Bathany, K.; Schmitter, J.M.; Lauvergeat, V.; Hamdi, S.; Gallois, B. Crystal structure of grape dihydroflavonol 4-reductase, a key enzyme in flavonoid biosynthesis (2007), J. Mol. Biol., 368, 1345-1357.
[Eungwanichayapant 2009] Eungwanichayapant, P.D.; Popluechai, S. Accumulation of catechins in tea in relation to accumulation of mRNA from genes involved in catechin biosynthesis (2009), Plant Physiol. Biochem., 47, 94-97.
[Nakatsuka 2008] Nakatsuka, A.; Mizuta, D.; Kii, Y.; Miyajima, I.; Kobayashi, N. Isolation and expression analysis of flavonoid biosynthesis genes in evergreen azalea (2008), Sci. Hortic., 118, 314-320.
[Trabelsi 2008] Trabelsi, N.; Petit, P.; Manigand, C.; Langlois d'Estaintot, B.; Granier, T.; Chaudiere, J.; Gallois, B. Structural evidence for the inhibition of grape dihydroflavonol 4-reductase by flavonols (2008), Acta Crystallogr. Sect. D, 64, 883-891.
[Leonard 2008] Leonard, E.; Yan, Y.; Chemler, J.; Matern, U.; Martens, S.; Koffas, M. Characterization of dihydroflavonol 4-reductases for recombinant plant pigment biosynthesis applications (2008), Biocatal. Biotransform., 26, 243-251.
[Akhov 2009] Akhov, L.; Ashe, P.; Tan, Y.; Datla, R.; Selvaraj, G. Proanthocyanidin biosynthesis in the seed coat of yellow-seeded, canola quality Brassica napus YN01-429 is constrained at the committed step catalyzed by dihydroflavonol 4-reductase (2009), Botany, 87, 616-625.
[Cao 2010] Cao, S.; Hu, Z.; Zheng, Y.; Lu, B. Effect of BTH on anthocyanin content and activities of related enzymes in Strawberry after harvest (2010), J. Agric. Food Chem., 58, 5801-5805.
[Lee 2008] Lee, W.; You, J.; Chung, H.; Lee, Y.; Baek, N.; Yoo, J.; Park, Y. Molecular cloning and biochemical analysis of dihydroflavonol 4-reductase (DFR) from Brassica rapa ssp. pekinesis (Chinese cabbage) using a heterologous system (2008), J. Plant Biol., 51, 42-47.
[Chemler 2009] Chemler, J.A.; Fowler, Z.L.; McHugh, K.P.; Koffas, M.A. Improving NADPH availability for natural product biosynthesis in Escherichia coli by metabolic engineering (2009), Metab. Eng., 12, 96-104.
[Singh 2009] Singh, K.; Kumar, S.; Yadav, S.; Ahuja, P. Characterization of dihydroflavonol 4-reductase cDNA in tea [Camellia sinensis (L.) O. Kuntze] (2009), Plant Biotechnol. Rep., 3, 95-101.
[Zhang 2009] Zhang, Y.; Cheng, S.; De Jong, D.; Griffiths, H.; Halitschke, R.; De Jong, W. The potato R locus codes for dihydroflavonol 4-reductase (2009), Theor. Appl. Genet., 119, 931-937.
[Yong 2009] Yong, W.; Abdullah, J.; Mahmood, M. Agrobacterium-mediated transformation of Melastoma malabathricum and Tibouchina semidecandra with sense and antisense dihydroflavonol-4-reductase (DFR) genes (2009), Plant Cell Tissue Organ Cult., 96, 59-67.
[Jung 2009] Jung, C.; Griffiths, H.; De Jong, D.; Cheng, S.; Bodis, M.; Kim, T.; De Jong, W. The potato developer (D) locus encodes an R2R3 MYB transcription factor that regulates expression of multiple anthocyanin structural genes in tuber skin (2009), Theor. Appl. Genet., 120, 45-57.
[Li 2012] Li, H.; Qiu, J.; Chen, F.; Lv, X.; Fu, C.; Zhao, D.; Hua, X.; Zhao, Q. Molecular characterization and expression analysis of dihydroflavonol 4-reductase (DFR) gene in Saussurea medusa (2012), Mol. Biol. Rep., 39, 2991-2999.
[Huang 2012] Huang, Y.; Gou, J.; Jia, Z.; Yang, L.; Sun, Y.; Xiao, X.; Song, F.; Luo, K. Molecular cloning and characterization of two genes encoding dihydroflavonol-4-reductase from Populus trichocarpa (2012), PLoS ONE, 7, e30364.
[Kumar 2013] Kumar, V.; Nadda, G.; Kumar, S.; Yadav, S. Transgenic Tobacco overexpressing tea cDNA encoding dihydroflavonol 4-reductase and anthocyanidin reductase induces early flowering and provides biotic stress tolerance (2013), PLoS ONE, 8, e65535.
[Bulut 2016] Bulut, D.; Duangdee, N.; Groeger, H.; Berkessel, A.; Hummel, W. Screening, molecular cloning, and biochemical characterization of an alcohol dehydrogenase from Pichia pastoris useful for the kinetic resolution of a racemic beta-hydroxy-beta-trifluoromethyl ketone (2016), ChemBioChem, 17, 1349-1358.
[Chen 2016] Chen, L.; Wang, T.; Guo, Q.; Zhang, X.; Song, L. Analysis on cloning of dihydroflavonol 4-reductase gene in capitulum of Chrysanthemum morifolium cv. Hangju and its expression characteristics (2016), Chin. Tradit. Herbal Drugs, 47, 1187-1192.
[Ahmed 2014] Ahmed, N.U.; Park, J.I.; Jung, H.J.; Yang, T.J.; Hur, Y.; Nou, I.S. Characterization of dihydroflavonol 4-reductase (DFR) genes and their association with cold and freezing stress in Brassica rapa (2014), Gene, 550, 46-55.
[Shin 2016] Shin, D.; Choi, M.; Kang, C.; Park, C.; Choi, S.; Park, Y. Overexpressing the wheat dihydroflavonol 4-reductase gene TaDFR increases anthocyanin accumulation in an Arabidopsis dfr mutant (2016), Genes Genomics, 38, 333-340.
[Miyagawa 2015] Miyagawa, N.; Miyahara, T.; Okamoto, M.; Hirose, Y.; Sakaguchi, K.; Hatano, S.; Ozeki, Y. Dihydroflavonol 4-reductase activity is associated with the intensity of flower colors in Delphinium (2015), Plant Biotechnol., 32, 249-255.
[Wendell 2016] Wendell, D.L.; Vaziri, A.; Shergill, G. The gene encoding dihydroflavonol 4-reductase is a candidate for the anthocyaninless locus of rapid cycling Brassica rapa (fast plants type) (2016), PLoS ONE, 11, e0161394.
[Hua 2013] Hua, C.; Linling, L.; Shuiyuan, C.; Fuliang, C.; Feng, X.; Honghui, Y.; Conghua, W. Molecular cloning and characterization of three genes encoding dihydroflavonol-4-reductase from Ginkgo biloba in anthocyanin biosynthetic pathway (2013), PLoS ONE, 8, e72017.
[Wang 2013] Wang, H.; Fan, W.; Li, H.; Yang, J.; Huang, J.; Zhang, P. Functional characterization of dihydroflavonol-4-reductase in anthocyanin biosynthesis of purple sweet potato underlies the direct evidence of anthocyanins function against abiotic stresses (2013), PLoS ONE, 8, e78484.
[Miosic 2014] Miosic, S.; Thill, J.; Milosevic, M.; Gosch, C.; Pober, S.; Molitor, C.; Ejaz, S.; Rompel, A.; Stich, K.; Halbwirth, H. Dihydroflavonol 4-reductase genes encode enzymes with contrasting substrate specificity and show divergent gene expression profiles in Fragaria species (2014), PLoS ONE, 9, e112707.
[Tian 2015a] Tian, J.; Han, Z.Y.; Zhang, J.; Hu, Y.; Song, T.; Yao, Y. The balance of expression of dihydroflavonol 4-reductase and flavonol synthase regulates flavonoid biosynthesis and red foliage coloration in crabapples (2015), Sci. Rep., 5, 12228.
[Viljoen 2013] Viljoen, C.; Snyman, M.; Spies, J. Identification and expression analysis of chalcone synthase and dihydroflavonol 4-reductase in Clivia miniata (2013), South Afr. J. Bot., 87, 18-21.
[Luo 2015] Luo, P.; Ning, G.; Wang, Z.; Shen, Y.; Jin, H.; Li, P.; Huang, S.; Zhao, J.; Bao, M. Disequilibrium of flavonol synthase and dihydroflavonol-4-reductase expression associated tightly to white vs. red color flower formation in plants (2015), Front. Plant Sci., 6, 1257 .
[Li 2014] Li, Q.; Wang, J.; Sun, H.Y.; Shang, X. Flower color patterning in pansy (Viola x wittrockiana Gams.) is caused by the differential expression of three genes from the anthocyanin pathway in acyanic and cyanic flower areas (2014), Plant Physiol. Biochem., 84, 134-141 .
[Tian 2015b] Tian, J.; Han, Z.Y.; Zhang, J.; Hu, Y.; Song, T.; Yao, Y. The balance of expression of dihydroflavonol 4-reductase and flavonol synthase regulates flavonoid biosynthesis and red foliage coloration in crabapples (2015), Sci. Rep., 5, 12228 .
[Fukushima 2015] Fukushima, A.; Nakamura, M.; Suzuki, H.; Saito, K.; Yamazaki, M. High-throughput sequencing and de novo assembly of red and green forms of the Perilla frutescens var. crispa transcriptome (2015), PLoS ONE, 10, e0129154 .
[Katsu 2017] Katsu, K.; Suzuki, R.; Tsuchiya, W.; Inagaki, N.; Yamazaki, T.; Hisano, T.; Yasui, Y.; Komori, T.; Koshio, M.; Kubota, S.; Walker, A.R.; Furukawa, K.; Matsui, K. A new buckwheat dihydroflavonol 4-reductase (DFR), with a unique substrate binding structure, has altered substrate specificity (2017), BMC Plant Biol., 17, 239 .
[Jiang 2020] Jiang, L.; Fan, Z.; Tong, R.; Zhou, X.; Li, J.; Yin, H. Functional diversification of the dihydroflavonol 4-reductase from Camellia nitidissima chi. In the control of polyphenol biosynthesis (2020), Genes (Basel), 11, 1341 .
[Ahmad 2020] Ahmad, N.; Li, T.; Liu, Y.; Hoang, N.; Ma, X.; Zhang, X.; Liu, J.; Yao, N.; Liu, X.; Li, H. Molecular and biochemical rhythms in dihydroflavonol 4-reductase-mediated regulation of leucoanthocyanidin biosynthesis in Carthamus tinctorius L (2020), Ind. Crops Prod., 156, 112838 .
[Liu 2019] Liu, H.; Lou, Q.; Ma, J.; Su, B.; Gao, Z.; Liu, Y. Cloning and functional characterization of dihydroflavonol 4-reductase gene involved in anthocyanidin biosynthesis of grape hyacinth (2019), Int. J. Mol. Sci., 20, 4743 .
[Lim 2020] Lim, S.; Park, B.; Kim, D.; Park, S.; Yang, J.; Jung, J.; Lee, J.; Lee, J. Cloning and functional characterization of dihydroflavonol 4-reductase gene involved in anthocyanin biosynthesis of chrysanthemum (2020), Int. J. Mol. Sci., 21, 1-17 .
[Xie 2018] Xie, S.; Zhao, T.; Zhang, Z.; Meng, J. Reduction of dihydrokaempferol by Vitis vinifera dihydroflavonol 4-reductase to produce orange pelargonidin-type anthocyanins (2018), J. Agric. Food Chem., 66, 3524-3532 .
[Duan 2019] Duan, L.; Pei, J.; Ren, Y.; Li, H.; Zhou, X.; Zhu, H.; Duanmu, D.; Wen, J.; Mysore, K.S.; Cao, Y.; Zhang, Z. A dihydroflavonol-4-reductase-like protein interacts with NFR5 and regulates rhizobial infection in Lotus japonicus (2019), Mol. Plant Microbe Interact., 32, 401-412 .
[Zhu 2018] Zhu, Y.; Peng, Q.; Li, K.; Xie, D.Y. Molecular cloning and functional characterization of a dihydroflavonol 4-reductase from Vitis bellula (2018), Molecules, 23, 861 .
[Mei 2019] Mei, X.; Zhou, C.; Zhang, W.; Rothenberg, D.O.; Wan, S.; Zhang, L. Comprehensive analysis of putative dihydroflavonol 4-reductase gene family in tea plant (2019), PLoS ONE, 14, e0227225 .
[Feng 2021] Feng, X.; Zhang, Y.; Wang, H.; Tian, Z.; Xin, S.; Zhu, P. The dihydroflavonol 4-reductase BoDFR1 drives anthocyanin accumulation in pink-leaved ornamental kale (2021), Theor. Appl. Genet., 134, 159-169 .
[Kaur 2020] Kaur, R.; Aslam, L.; Kapoor, N.; Mahajan, R. Identification and comparative expression analysis of chalcone synthase, flavanone 3-hydroxylase and dihydroflavonol 4-reductase genes in wild pomegranate (Punica granatum L.) organs (2020), Rev. Bras. Bot., 43, 883-896 .